A Novel Intra-U1 snRNP Cross-Regulation Mechanism: Alternative Splicing Switch Links U1C and U1-70K Expression
A Novel Intra-U1 snRNP Cross-Regulation Mechanism: Alternative Splicing Switch Links U1C and U1-70K Expression. Tanja Dorothe Rösel-Hillgärtner, et al. PLoS Genet. 2013 Oct;9(10):e1003856. PMC3798272, F6

Binding of intact U1 snRNPs to three cryptic 5′ splice sites (labeled with A, B, C) within intron 7 of the U1-70K pre-mRNA (middle) activates an alternative 3′ splice site. Inclusion of the alternative exon 7a introduces a premature termination codon (stop sign) into the mature U1-70K mRNA, which is degraded by nonsense-mediated decay (NMD; following the pathway upwards). Reduced U1-70K mRNA and protein levels result in a co-depletion of U1C protein; thus, U1 snRNPs are assembled inefficiently. U1C/U1-70K-deficient U1 snRNPs are unable to activate the alternative 3′ splice site, therefore, constitutive U1-70K splicing is enhanced, and more functional U1-70K mRNA and protein are produced (following the pathway downwards). Normal U1 snRNP assembly is restored and alternative 3′ splice site activation can occur again to close the regulatory circle (for a detailed description, see ).
